Pathway: malonyl-CoA biosynthesis
Organism: Escherichia coli (strain SMS-3-5 / SECEC)

Class: Lipid metabolism

Sub-pathway: malonyl-CoA from acetyl-CoA
Step 1 of 1: Acetyl-coenzyme A carboxylase carboxyl transferase subunit alpha, gene accA (EcSMS35_0196), UniProt B1LGY7, EC 2.1.3.15
  N(6)-carboxybiotinyl-L-lysyl-[protein] + acetyl-CoA = N(6)-biotinyl-L-lysyl-[protein] + malonyl-CoA [RHEA:54728]
  Location: Cytoplasm
  Function: Component of the acetyl coenzyme A carboxylase (ACC) complex. First, biotin carboxylase catalyzes the carboxylation of biotin on its carrier protein (BCCP) and then the CO(2) group is transferred by the carboxyltransferase to acetyl-CoA to form malonyl-CoA.
  Evidence for the pathway: by sequence model
Step 1 of 1: Acetyl-coenzyme A carboxylase carboxyl transferase subunit beta, gene accD (EcSMS35_2472), UniProt B1LLS1, EC 2.1.3.15
  N(6)-carboxybiotinyl-L-lysyl-[protein] + acetyl-CoA = N(6)-biotinyl-L-lysyl-[protein] + malonyl-CoA [RHEA:54728]
  Cofactors: Zn(2+)
  Location: Cytoplasm
  Function: Component of the acetyl coenzyme A carboxylase (ACC) complex. Biotin carboxylase (BC) catalyzes the carboxylation of biotin on its carrier protein (BCCP) and then the CO(2) group is transferred by the transcarboxylase to acetyl-CoA to form malonyl-CoA.
  Evidence for the pathway: by sequence model
